Pathway: carnitine metabolism
Organism: Shigella flexneri

Class: Amine and polyamine metabolism

Member: Crotonobetainyl-CoA reductase, gene caiA (SF0036), UniProt P60587, EC 1.3.8.13
  4-(trimethylamino)butanoyl-CoA + oxidized [electron-transfer flavoprotein] + H(+) = crotonobetainyl-CoA + reduced [electron-transfer flavoprotein] [RHEA:51584]
  Cofactors: FAD
  Location: Cytoplasm
  Evidence for the pathway: by sequence model
Member: L-carnitine CoA-transferase, gene caiB (SF0035), UniProt P59394, EC 2.8.3.21
  crotonobetainyl-CoA + (R)-carnitine = crotonobetaine + (R)-carnitinyl-CoA [RHEA:28526]
  4-(trimethylamino)butanoyl-CoA + (R)-carnitine = (R)-carnitinyl-CoA + 4-(trimethylamino)butanoate [RHEA:28418]
  Location: Cytoplasm
  Function: Catalyzes the reversible transfer of the CoA moiety from gamma-butyrobetainyl-CoA to L-carnitine to generate L-carnitinyl-CoA and gamma-butyrobetaine. Is also able to catalyze the reversible transfer of the CoA moiety from gamma-butyrobetainyl-CoA or L-carnitinyl-CoA to crotonobetaine to generate crotonobetainyl-CoA.
  Evidence for the pathway: by sequence model
Member: Crotonobetaine/carnitine--CoA ligase, gene caiC (SF0034), UniProt Q83MG9, EC 6.2.1.48
  4-(trimethylamino)butanoate + ATP + CoA = 4-(trimethylamino)butanoyl-CoA + AMP + diphosphate [RHEA:55960]
  crotonobetaine + ATP + CoA = crotonobetainyl-CoA + AMP + diphosphate [RHEA:30079]
  (R)-carnitine + ATP + CoA = (R)-carnitinyl-CoA + AMP + diphosphate [RHEA:28514]
  Function: Catalyzes the transfer of CoA to carnitine, generating the initial carnitinyl-CoA needed for the CaiB reaction cycle. Also has activity toward crotonobetaine and gamma-butyrobetaine.
  Evidence for the pathway: by sequence model
Member: Carnitinyl-CoA dehydratase, gene caiD (SF0033), UniProt P59395, EC 4.2.1.149
  (R)-carnitinyl-CoA = crotonobetainyl-CoA + H2O [RHEA:28338]
  Function: Catalyzes the reversible dehydration of L-carnitinyl-CoA to crotonobetainyl-CoA.
  Evidence for the pathway: by sequence model
Member: Carnitine operon protein CaiE, gene caiE (SF0032), UniProt Q83SQ8
  Function: Overproduction of CaiE stimulates the activity of CaiB and CaiD.
  Evidence for the pathway: by sequence model
Member: L-carnitine/gamma-butyrobetaine antiporter, gene caiT (SF0037), UniProt P59335
  4-(trimethylamino)butanoate(in) + (R)-carnitine(out) = 4-(trimethylamino)butanoate(out) + (R)-carnitine(in) [RHEA:29427]
  Location: Cell inner membrane; Multi-pass membrane protein
  Function: Catalyzes the exchange of L-carnitine for gamma-butyrobetaine.
  Evidence for the pathway: by sequence model
Member: Protein FixA, gene fixA (SF0038), UniProt P59673
  Function: Required for anaerobic carnitine reduction. May bring reductant to CaiA.
  Evidence for the pathway: by sequence model
Member: Protein FixB, gene fixB (SF0039), UniProt P59675
  Function: Required for anaerobic carnitine reduction. May bring reductant to CaiA.
  Evidence for the pathway: by sequence model
